Pathway figure: Biosynthetic pathway of SLea and Disialyl-Lea
Paper: Biomolecular Recognition of the Glycan Neoantigen CA19-9 by Distinct Antibodies. Aliza Borenstein-Katz, et al. J Mol Biol. ;433(15):167099-167099. PMC7611348, F1
Possible Mus musculus genes, matched automatically to the figure's text: lec, oh, Gal

Caption: SLea (CA19-9) is a Type-1 tetrasaccharide tumor-associated carbohydrate antigen composed of fucose (Fuc), N-acetylglucosamine (GlcNAc), galactose (Gal), and sialic acid (Sia). In the normal biosynthetic pathway, the precursor Lec is commonly further elongated by α2 – 6-sialyltransferase and α1 – 3/4-fucosyltransferase to generate disialyl-Lea, which has an additional sialic acid moiety compared to SLea. The SLeaβProNH2 probe, Neu5Acα2 – 3Galβ1 – 3(Fucα1 – 4)GlcNAcβO(CH2)3NH2, is a SLea antigen with a linker containing a terminal primary amine which can be used for conjugation for functional studies.
